MNXR95702: Exit of D-alanine from the enterocytes

Reaction: D-alanine [side 1] = D-alanine [side 2]
Mass and charge balanced. Transport between compartments.
Compounds:
- D-alanine (MNXM1105731; chebi:57416), C3H7NO2, charge 0, SMILES C[C@@H]([NH3+])C(=O)[O-]

The same reaction in each source database:
- BiGG ALA_DTDe (Exit of D-alanine from the enterocytes): D-Alanine [extracellular] = D-Alanine [cytosol]
- BiGG DALAtex (D-Alanine transport via diffusion (extracellular to periplasm)): D-Alanine [periplasm] = D-Alanine [extracellular]
- BiGG DALAxt (D-Alanine transport to perixosome): D-Alanine [peroxisome] = D-Alanine [cytosol]
- BiGG EX_ala__D_e (D-Alanine exchange): D-Alanine [model boundary] = D-Alanine [extracellular]
- Rhea 70711: D-alanine(in) = D-alanine(out)
- SABIO-RK 14812: D-Alanine [inside] <=> D-Alanine [outside]
- ModelSEED rxn08302 (D-Alanine transport via diffusion (extracellular to periplasm); D-Alanine transport via diffusion; DALAtex; EX_ala_D_e; transport of d-alanine (passive)): D-Alanine [inside] = D-Alanine [outside]
- ModelSEED rxn10991 (EX_ala_D_e; D-Alanine transport via diffusion; TRANS-RXNIM-5733; transport of d-alanine (passive)): D-Alanine [outside] = D-Alanine [inside]
- VMH ALA-DTDe: D-alanine [cytosol] => D-alanine [extracellular]
- VMH ALA_Dtex: D-alanine [extracellular] => D-alanine [periplasm]
- VMH DALAxt: D-alanine [cytosol] => D-alanine [peroxisome]
